CRISPR-addressable yeast strains with applications in human G protein–coupled receptor profiling and synthetic biology
CRISPR-addressable yeast strains with applications in human G protein–coupled receptor profiling and synthetic biology. Jacob B. Rowe, et al. J Biol Chem. 2020 Jun 12;295(24):8262-8271. PMC7294089, F1

Humanizing the yeast pheromone pathway for GPCR studies. A and B, simplified schematics of the native (A) and humanized (B) pheromone pathway. In response to pheromone, the yeast GPCR Ste2 activates the intracellular Gα subunit to stimulate a Gβγ-driven MAP-kinase cascade that drives the expression of pheromone-responsive genes such as FIG1. In the humanized model, Ste2 is replaced with a human GPCR that is coupled to the pheromone pathway via a Gα subunit chimera in which the last five residues of the native yeast Gα are replaced with the last five residues of a human Gα (indicated in orange). C, in the 2Δ reporter strain, the GTPase-activating protein SST2 is deleted, the cell cycle arrest factor FAR1 is deleted, and FIG1 is replaced with the transcriptional reporter mTq2. D, the 3Δ reporter strain is derived from the 2Δ reporter strain and has the additional deletion of the native yeast GPCR STE2.

Possible Homo sapiens genes, matched automatically to the figure's text: FAR1, OPN1MW, OPN1MW2, OPN1MW3, MTG1, DEPP1, GOPC, MAPK1, MAPK3, MAPK11, MAPK12, MAPK13, MAPK14, MAPK8, MAPK9, MAPK10, FZD4, NMUR1, LPAR3, LGR6, MRGPRX3, MRGPRX4, GPR151, OXER1, GPRC6A, MRGPRX1, VN1R17P, GPR166P, GRM1, GRM2, GRM3, GRM4, GRM5, GRM6, GRM7, GRM8, CASR, GABBR1, GABBR2, GPR156, GPR158, GPR179, GPRC5A, GPRC5B, GPRC5C, GPRC5D, CORT, SSTR2, GIP, GNAI2, C1QTNF1
